# T-box(Phe) regulon

Organism: Clostridium hiranonis DSM 13275
Source: RegPrecise 3
Regulator type: RNA regulatory element
Size: 2 genes in 1 operons
Method: comparative genomics reconstruction; positions are relative to the first gene's start codon

Regulated operons:
- pheS-pheT. Element: AATTAATGTTGATAG... at -318 (score 113.8). Genes: pheS (CLOHIR_01898): Phenylalanyl-tRNA synthetase alpha chain (EC 6.1.1.20); pheT (CLOHIR_01899): Phenylalanyl-tRNA synthetase beta chain (EC 6.1.1.20).

Biological process: Amino acid metabolism
Effector: Phe-tRNA
Regulator family: RF00230
Regulog: T-box(Phe) - Clostridiaceae
